Pathway figure: Mechanistic overview of the PI3K/AKT/mTOR signaling axis in mediating resistance to PARP inhibitors in ovarian cancer
Paper: Enhancing PARP inhibitor efficacy in ovarian cancer: targeting the PI3K/AKT/mTOR pathway. Yixuan Wang, et al. J Ovarian Res. 2026;19(NA). PMC12903312, F5
Possible Homo sapiens genes, matched automatically to the figure's text: RRM2, HMOX1, MTOR, ATR, ECM1, RORA

Caption: Mechanistic overview of the PI3K/AKT/mTOR signaling axis in mediating resistance to PARP inhibitors in ovarian cancer. The diagram illustrates key molecular interactions within the PI3K/AKT/mTOR pathway that contribute to reduced sensitivity to PARP inhibitors. Upstream signals and stress responses, such as ROS, DNA damage markers (γH2AX), and MAPK activation, promote cellular survival mechanisms, including enhanced DNA repair and autophagy. Key inhibitors like as capivasertib, MK-2206, ceralasertib, and natural compound, PS VII, target components of this pathway to disrupt resistance. Inhibiting AKT/mTOR signaling sensitizes cells to PARP inhibitors by increasing DNA damage, impairing repair mechanisms, and inducing apoptosis. Novel therapeutic agents like olaparib-Ga exploit these vulnerabilities, demonstrating potential in overcoming PARPi resistance in both HR-deficient and HR-proficient ovarian cancer cells
